Regulon: SoxR regulon
Species: Vibrio harveyi ATCC BAA-1116
Database: RegPrecise 3
Biological process: Superoxide stress response
Effector: Paraquat
Regulator family: MerR
Regulator locus tag: VIBHAR_06555
Regulog: SoxR - Vibrionales
Regulator type: Transcription factor
Regulation mode: activator (repressor)
Size: 4 genes in 4 operons
Method: comparative genomics reconstruction; positions are relative to the first gene's start codon

Regulated operons:
Operon soxR
  Site: ACCTCAAGTGAACTTGAGGA at -48 (score 6.3)
  soxR (VIBHAR_06555): Redox-sensitive transcriptional activator, MerR family
Operon PF00903
  Site: ACCTTAACTTAACTTGAGGT at -67 (score 6.6)
  PF00903 (VIBHAR_04755): Glyoxalase/bleomycin resistance protein/dioxygenase
Operon wrbA
  Site: ACCTCAACCTAGCTTGAGGT at -152 (score 6.5)
  wrbA (VIBHAR_07059): Multimeric flavodoxin
Operon nhoA
  Site: ACCTCAACTTCGGTTGAGGT at -64 (score 6.2)
  nhoA (VIBHAR_06924): N-hydroxyarylamine O-acetyltransferase (EC 2.3.1.118)
